Target: OR8U3
Organism: Homo sapiens
Identifier: Q8NH85
Protein name: Olfactory receptor 8U3

Regulation collected from pathway and interaction resources:
1. E2F4 (Transcription factor E2F4) regulates transcription of OR8U3 [HTRIdb; PMID 17531812]

Intercellular roles and location: cell surface, extracellular, plasma membrane, plasma membrane transmembrane, receptor, transmembrane